NBPF3 (Homo sapiens): relations recorded in Comparative Toxicogenomics Database
Gene-to-gene relations here were derived automatically, often by joining two papers through a shared chemical. They need not mean that one gene acts on the other.

NBPF3 has its expression controlled by INS [PMID 28628672].
NBPF3 has its state changed by CXCL8 [PMID 25435355, 28238931]; HSPA1A [PMID 25435355, 31730894].
NBPF3 is affected by 17beta-estradiol [PMID 22574217]; 3-isobutyl-1-methyl-7H-xanthine [PMID 28628672]; 3-methylcholanthrene [PMID 20348232]; 4,4'-sulfonyldiphenol [PMID 28628672]; Copper [PMID 24690739]; amiodarone [PMID 19774075]; atrazine [PMID 22378314]; benzo[a]pyrene [PMID 25435355, 27901495]; bisphenol F [PMID 28628672]; cisplatin [PMID 27392435]; crotonaldehyde [PMID 20471460]; dexamethasone [PMID 28628672]; disulfiram [PMID 24690739]; hydrogen peroxide [PMID 18951874]; indometacin [PMID 28628672]; ozone [PMID 35430440]; sodium arsenite [PMID 29301061]; sunitinib [PMID 31533062]; valproic acid [PMID 24935251, 28001369, 29154799].
NBPF3 is in a complex with AHR.